4-cyano-4-(2,3-dihydro-8-methoxy-1,4-benzodioxin-5-yl)cyclohexanecarboxylic acid
Homo sapiens, Comparative Toxicogenomics Database, MeSH C539236

Interactions in context:
- 4-cyano-4-(2,3-dihydro-8-methoxy-1,4-benzodioxin-5-yl)cyclohexanecarboxylic acid inhibits the reaction [Picryl Chloride results in increased expression of IL1B protein] (PMID 18854230)
- 4-cyano-4-(2,3-dihydro-8-methoxy-1,4-benzodioxin-5-yl)cyclohexanecarboxylic acid inhibits the reaction [Picryl Chloride results in increased expression of IL4 protein] (PMID 18854230)
